Curated chemical-gene interactions, Comparative Toxicogenomics Database
Organism: organism not stated

The compound results in increased transport of protein:
- NTS (PMID 11208724)

Compound: Dietary Fats (MeSH D004041)
